proto-oncogene serine/threonine-protein kinase Pim-1
KEGG ortholog K04702
Symbol: PIM1
EC: 2.7.11.1

Pathways:
* JAK-STAT signaling pathway (map04630)
* AGE-RAGE signaling pathway in diabetic complications (map04933)
* Pathways in cancer (map05200)
* MicroRNAs in cancer (map05206)
* Acute myeloid leukemia (map05221)

Functional classification:
* KEGG Orthology (KO) > Brite Hierarchies > Protein families: metabolism > Protein kinases
* Enzymes > 2. Transferases > 2.7  Transferring phosphorus-containing groups > 2.7.11  Protein-serine/threonine kinases > 2.7.11.1  non-specific serine/threonine protein kinase
* Protein kinases > Serine/threonine kinases: CAMK group > PIM family [OT]

Genes in model organisms:
* Homo sapiens (human): PIM1
* Mus musculus (house mouse): Pim1
* Rattus norvegicus (rat): Pim1
* Danio rerio (zebrafish): pim1

References:
* Bachmann M and Moroy T. The serine/threonine kinase Pim-1. Int J Biochem Cell Biol 37:726-30 (2005) doi:10.1016/j.biocel.2004.11.005
* Zakut-Houri R et al. The cDNA sequence and gene analysis of the human pim oncogene. Gene 54:105-11 (1987) PMID:3475233
